L-leucine degradation in Dictyostelium discoideum (Social amoeba)

Class: Amino-acid degradation

Sub-pathway: (S)-3-hydroxy-3-methylglutaryl-CoA from 3-isovaleryl-CoA
Step 2 of 3: Methylcrotonoyl-CoA carboxylase subunit alpha, mitochondrial, gene mccA, UniProt Q54KE6, EC 6.4.1.4
  3-methylbut-2-enoyl-CoA + hydrogencarbonate + ATP = 3-methyl-(2E)-glutaconyl-CoA + ADP + phosphate + H(+) [RHEA:13589]
  Cofactors: Mn(2+), biotin
  Location: Mitochondrion matrix
Step 2 of 3: Methylcrotonoyl-CoA carboxylase beta chain, mitochondrial, gene mccb, UniProt Q8T2J9, EC 6.4.1.4
  3-methylbut-2-enoyl-CoA + hydrogencarbonate + ATP = 3-methyl-(2E)-glutaconyl-CoA + ADP + phosphate + H(+) [RHEA:13589]
  Location: Mitochondrion matrix
  Function: Carboxyltransferase subunit of the 3-methylcrotonyl-CoA carboxylase, an enzyme that catalyzes the conversion of 3-methylcrotonyl-CoA to 3-methylglutaconyl-CoA, a critical step for leucine and isovaleric acid catabolism.
Step 3 of 3: Methylglutaconyl-CoA hydratase, mitochondrial, gene auh, UniProt Q54HG7, EC 4.2.1.18
  (3S)-3-hydroxy-3-methylglutaryl-CoA = 3-methyl-(2E)-glutaconyl-CoA + H2O [RHEA:21536]
  Location: Mitochondrion
